EC 2.4.2.45: decaprenyl-phosphate phosphoribosyltransferase

Other names: 5-phospho-alpha-D-ribose-1-diphosphate:decaprenyl-phosphate 5-phosphoribosyltransferase; 5-phospho-alpha-D-ribose 1-pyrophosphate:decaprenyl phosphate 5-phosphoribosyltransferase; DPPR synthase
Class: Transferases (EC 2.-.-.-) > Glycosyltransferases (EC 2.4.-.-) > Pentosyltransferases (EC 2.4.2.-)
Reaction catalysed:
- trans,octa-cis-decaprenyl phosphate + 5-phospho-alpha-D-ribose 1-diphosphate + H(+) = trans,octa-cis-decaprenylphospho-beta-D-ribofuranose 5-phosphate + diphosphate
Rhea reactions: trans,octa-cis-decaprenyl phosphate + 5-phospho-alpha-D-ribose 1-diphosphate + H(+) = trans,octa-cis-decaprenylphospho-beta-D-ribofuranose 5-phosphate + diphosphate (RHEA:34067)
Comments:
- Isolated from Mycobacterium tuberculosis.
- Has some activity with other polyprenyl phosphates.
Cofactors recorded on its proteins: Mg(2+) (4), Mn(2+) (1), Ca(2+) (1)
Pathways recorded on its proteins:
- Cell wall biogenesis; cell wall polysaccharide biosynthesis (4)

Swiss-Prot proteins (4 in 4 organisms):
- Corynebacterium glutamicum (strain ATCC 13032 / DSM 20300 / JCM 1318 / BCRC 11384 / CCUG 27702 / LMG 3730 / NBRC 12168 / NCIMB 10025 / NRRL B-2784 / 534): cg3189 (Q8NLQ9)
- Mycobacterium tuberculosis (strain ATCC 25618 / H37Rv): Rv3806c (P9WFR5)
- Mycobacterium tuberculosis (strain CDC 1551 / Oshkosh): MT3913 (P9WFR4)
- Mycolicibacterium smegmatis (strain ATCC 700084 / mc(2)155) (Mycobacterium smegmatis): MSMEG_6401 (A0R626)
